UMP biosynthesis via de novo pathway in Nitrosomonas europaea (strain ATCC 19718 / CIP 103999 / KCTC 2705 / NBRC 14298)

Class: Pyrimidine metabolism

Sub-pathway: (S)-dihydroorotate from bicarbonate
Step 2 of 3: Aspartate carbamoyltransferase catalytic subunit, gene pyrB (NE1665), UniProt Q82U44, EC 2.1.3.2
  carbamoyl phosphate + L-aspartate = N-carbamoyl-L-aspartate + phosphate + H(+) [RHEA:20013]
  Evidence for the pathway: by sequence model
Step 3 of 3: Dihydroorotase, gene pyrC (NE0727), UniProt Q82WF3, EC 3.5.2.3
  (S)-dihydroorotate + H2O = N-carbamoyl-L-aspartate + H(+) [RHEA:24296]
  Cofactors: Zn(2+)
  Evidence for the pathway: by sequence model

Sub-pathway: orotate from (S)-dihydroorotate (quinone route)
Step 1 of 1: Dihydroorotate dehydrogenase (quinone), gene pyrD (NE2221), UniProt Q82ST3, EC 1.3.5.2
  (S)-dihydroorotate + a quinone = orotate + a quinol [RHEA:30187]
  Cofactors: FMN
  Location: Cell membrane; Peripheral membrane protein
  Evidence for the pathway: by sequence model

Sub-pathway: UMP from orotate
Step 1 of 2: Orotate phosphoribosyltransferase, gene pyrE (NE1734), UniProt Q820K1, EC 2.4.2.10
  orotidine 5'-phosphate + diphosphate = orotate + 5-phospho-alpha-D-ribose 1-diphosphate [RHEA:10380]
  Cofactors: Mg(2+)
  Evidence for the pathway: by sequence model
Step 2 of 2: Orotidine 5'-phosphate decarboxylase, gene pyrF (NE1959), UniProt Q82TD8, EC 4.1.1.23
  orotidine 5'-phosphate + H(+) = UMP + CO2 [RHEA:11596]
  Evidence for the pathway: by sequence model
